Organism: Rattus norvegicus
Source: CORUM 5.0

Subunits:
Akap5
Kcnma1

Complex: BKCa-AKAP79/150 complex